mmu-miR-129-2-3p
Mus musculus, miRTarBase

Content: experimentally tested microRNA to target interactions; genes are those of the organism named

Weak evidence from HITS-CLIP, PMID 21258322 (95):
Eef2kmt, Sgpp2, Anapc16, Krr1, Pdxdc1, Haus2, Zfp933, Zbtb8b, Gad2, Zfp959, Snx30, Mrpl19, Rsad1, Mettl2, Iws1, Med16, Zfyve27, Pkd2, Slc17a8, Erich5, Elk1, Tmppe, Mpv17, Zfp882, Ybey,
Ifngr2, Chic1, Rp2, Abl2, Magt1, Sfn, Prpf31, Aida, Slc6a2, Adam28, Taf1, Polr3f, Dph6, Gmip, Diaph2, Polr1g, Cxcr2, Cntn2, Slx1b, Tstd3, B4galnt2, Hltf, Ube2c, Ogdh, Prss43,
Il11, Ecd, Wdfy1, Ubxn8, Adarb1, Npy1r, Pdk1, Hsbp1l1, Mfsd11, Zfp553, Afg3l1, Mapre1, Otud7b, Lrrc14b, Cks1brt, Timm17b, Gemin8, Cdh1, Inip, Kif1c, Dnal1, Clmn, Cd300a, Pogk, Gga2,
Tirap, Klhl24, Ccdc78, Gla, Nat8f3, Comt, Bri3bp, Opa3, Crtc3, Nucleolin, Lima1, Alox12, Miso1, Sap18, Smyd4, Veph1, Slc7a2, Rapgef4, 4930579G24Rik, Lrrc3

Weak evidence from HITS-CLIP, PMID 23142080 (2):
Scn8a, Zfp148

Weak evidence from HITS-CLIP, PMID 25083871 (54):
5730455P16Rik Abcd4 Agtrap Asap3 Bambi Btaf1 Ca5b Casp8 Ccdc167 Cpox Creb1 Csf3r Cxcl11 Dcp2 Epg5 F10 Fbxo22 Glrx2 Glt28d2 Gpi1 Gprc5c Hyal1 Kif11 Lmbrd1 Lypla1
Mau2 Mob3c Mob4 Mprip Nav2 Ndor1 Ndufaf7 Nwd1 Psmb11 Psmd9 Ptpn7 Pus7 Rft1 Rhobtb1 Rmi2 Sfxn2 Slc23a1 Spc24 Stxbp4 Tecpr2 Tet1 Tfcp2l1 Tmed5 Tmod1 Tprkb
Uvssa Xcr1 Zdhhc20 Zfp568
